Pathway figure: Paxillin participates in Wnt, integrin-FAK, and TGFB signaling pathways
Paper: The Role of Paxillin Aberrant Expression in Cancer and Its Potential as a Target for Cancer Therapy. Weixian Liu, et al. Int J Mol Sci. 2023 May;24(9). PMC10179295, F2
Candidate Homo sapiens genes, from OCR of the figure and alias matching: RHOA, TGFBR1, TGFBR2, SMAD2, SMAD3, FYN, SMAD4

Caption: Paxillin participates in Wnt, integrin-FAK, and TGF-β signaling pathways. Paxillin induces FA recombination through the Wnt5a/JNK signaling pathway. HIMOXOL, Br-HIMOLID, ST inhibitor, and HPW-RX40 inhibit tumor progression by inhibiting the integrin-FAK signaling pathway to inhibit paxillin expression or phosphorylation level, while HAb18G/CD147 does the opposite. GDP-9 promotes paxillin expression and paxillin phosphorylation through Smad-dependent pathways. CX-4945 can reduce paxillin expression and paxillin phosphorylation by inhibiting the TGF-β signaling pathway. Hesperetin can inhibit TGF-β-mediated Fyn activation by reducing paxillin phosphorylation to inhibit RhoA expression and rock activation, which affects tumor migration and invasion
